Outline of methods and relationship between senescence and immune cells in the tumor microenvironment
Predictors of disease aggressiveness influence outcome from immunotherapy treatment in renal clear cell carcinoma. Yasmin Kamal, et al. Oncoimmunology. 2019;8(1):e1500106. PMC6287778, F1

Outline of methods and relationship between senescence and immune cells in the tumor microenvironment. A) TCGA renal clear cell carcinoma RNA-seq and whole exome sequencing data were used in combination with tumor staging and survival information to discern differences between metastatic (M1-stage IV, n = 79) and non-metastatic (M0-stage II/III, n = 297) tumors. Five different analyses were performed to determine immune infiltration, pathway activity, and mutation status. Outputs from these analyses were used in regression models to characterize and assess the role of the tumor microenvironment in metastatic disease. B) A diagram outlining a potential mechanism by which high oncogenic activity can lead to senescence induction, which has both pro and anti-tumorigenic effects.
